A biosynthetic gene cluster
Organism: Pseudomonas fluorescens (NCBI taxon 294)
Biosynthetic class: NRPS, Type I
Locus: EF484930.1
Annotation: completeness unknown, quality questionable.

Genes, in cluster order
ABS50184.1 (1453 aa, + strand): non-ribosomal peptide synthetase. predicted role: biosynthetic; domain order Heterocyclization - Heterocyclization - AMP-binding
ABS50185.1 (443 aa, + strand): lysine 6-monooxygenase-like protein. predicted role: biosynthetic, additional
ABS50186.1 (721 aa, - strand): non-ribosomal peptide synthetase. predicted role: biosynthetic, additional; domain order Condensation_LCL - PCP - Condensation_LCL
ABS50187.1 (183 aa, + strand): putative RNA polymerase sigma-70 factor. predicted role: regulatory
ABS50188.1 (597 aa, + strand): putative ABC transporter permease/ATP-binding protein. predicted role: transport
ABS50189.1 (589 aa, + strand): putative ABC transporter permease/ATP-binding protein. predicted role: transport
ABS50190.1 (314 aa, + strand): putative transport system permease protein. predicted role: transport
ABS50191.1 (316 aa, + strand): putative ferric siderophore ABC transporter permease protein. predicted role: transport
ABS50192.1 (260 aa, + strand): putative ferric siderophore ABC transporter ATP-binding protein. predicted role: transport
ABS50193.1 (251 aa, + strand): putative ferric siderophore ABC transporter periplasmic siderophore binding protein. predicted role: transport

Assembly line
Module Unk01 on ABS50184.1 (NRPS type1): adenylation selecting threonine [Structure-based inference; ATP-PPi exchange assay]

References: PMID 11222588

This cluster makes pseudomonine (MIBiG BGC0000410).

Compounds
pseudomonine: C16H18N4O4, 330.1328 Da; SMILES CC1ON(CCC2=CNC=N2)C(=O)C1NC(=O)C1=CC=CC=C1O; bioactivity: siderophore; database ids npatlas:NPA014034